MNXR132281: biotin synthase

Reaction: (4R,5S)-dethiobiotin (MNXM1020) + 2 (S)-S-adenosyl-L-methionine (MNXM1363766) + Sulfur-(sulfur carrier) (MNXM169174) + 2 a reduced [2Fe-2S] ferredoxin (MNXM21524) = 2 5'-deoxyadenosine (MNXM1103313) + (Sulfur carrier) (MNXM165391) + 2 an oxidized [2Fe-2S] ferredoxin (MNXM20146) + biotin (MNXM304) + 2 L-methionine (MNXM738804)
Not balanced or not checked.
Compounds:
- (4R,5S)-dethiobiotin (MNXM1020; chebi:149473), C10H17N2O3, charge -1, SMILES C[C@@H]1NC(=O)N[C@@H]1CCCCCC(=O)[O-]
- (S)-S-adenosyl-L-methionine (MNXM1363766; chebi:142094), C15H23N6O5S, charge 1, SMILES C[S@@+](CC[C@H]([NH3+])C(=O)[O-])C[C@H]1O[C@@H](N2C=NC3=C2N=CN=C3N)[C@H](O)[C@@H]1O
- Sulfur-(sulfur carrier) (MNXM169174; sabiorkM:29272)
- a reduced [2Fe-2S] ferredoxin (MNXM21524; metacycM:Reduced-2Fe-2S-Ferredoxins), Fe2S2*8, charge 1, SMILES [*][*][Fe+2]1([*][*])[S-2][Fe+3]([*][*])([*][*])[S-2]1
- 5'-deoxyadenosine (MNXM1103313; chebi:17319), C10H13N5O3, charge 0, SMILES C[C@H]1O[C@@H](N2C=NC3=C2N=CN=C3N)[C@H](O)[C@@H]1O
- (Sulfur carrier) (MNXM165391; sabiorkM:29271)
- an oxidized [2Fe-2S] ferredoxin (MNXM20146; metacycM:Oxidized-2Fe-2S-Ferredoxins), Fe2S2*8, charge 2, SMILES [*][*][Fe+3]1([*][*])[S-2][Fe+3]([*][*])([*][*])[S-2]1
- biotin (MNXM304; chebi:57586), C10H15N2O3S, charge -1, SMILES O=C([O-])CCCC[C@@H]1SC[C@@H]2NC(=O)N[C@@H]21
- L-methionine (MNXM738804; chebi:57844), C5H11NO2S, charge 0, SMILES CSCC[C@H]([NH3+])C(=O)[O-]
EC numbers: 2.8.1.6 (biotin synthase)

The same reaction in each source database:
- SABIO-RK 13730: 2 S-Adenosyl-L-methionine + Dethiobiotin + Sulfur-(sulfur carrier) + 2 reduced [2Fe-2S] Ferredoxin = 2 L-Methionine + Biotin + 2 5'-Deoxyadenosine + (Sulfur carrier) + 2 oxidized [2Fe-2S] Ferredoxin
